A mathematical model

Compartments: ec; cell; membrane

Species
- cAMP_cell [cell]: initial 0.15
- DMNB_cAMP_cell [cell]: initial 30
- light_spot_cell [cell]: initial ((pow(( - 75.0 + x),2.0) + pow(( - 55.0 + y),2.0)) < 400.0)
- PDE [cell]: initial 0.012
- PDE_cAMP_cell [cell]: initial 0.0014
- PKA [cell]: initial 0.94
- PKA_cAMP1 [cell]: initial 0.015
- PKA_cAMP2 [cell]: initial 0.0014
- PKA_R_cAMP2 [cell]: initial 0.22
- PKA_C [cell]: initial 0.028
- PKI [cell]: initial 0.0013
- PKA_C_PKI [cell]: initial 0.18
- AKAR [cell]: initial 9.5
- AKARp [cell]: initial 0.4
- PP [cell]: initial 0.59
- PP_AKARp [cell]: initial 0.076
- PKA_C_AKAR [cell]: initial 0.012
- cAMP_ec [ec]: initial 0

Reactions
1. cAMP_photolysis: DMNB_cAMP_cell [cell] <=> cAMP_cell [cell]
   modifier: light_spot_cell [cell]
   rate = (kphot * light * DMNB_cAMP_cell)
   with kphot = 0.1 s-1, light = (((t > ton_global_light) * (t < toff_global_light)) + ((t > ton_local_light) * (t < toff_local_light) * light_spot_cell)) 1, toff_local_light = 0 s, ton_local_light = 0 s, toff_global_light = 0 s, ton_global_light = 0 s
   in cell
2. r0: PDE [cell] + cAMP_cell [cell] <=> PDE_cAMP_cell [cell]
   rate = (((Kf * PDE) * cAMP_cell) - (Kr * PDE_cAMP_cell))
   with Kf = 1 s-1.uM-1, Kr = 1.3 s-1
   in cell
3. r1: PDE_cAMP_cell [cell] <=> PDE [cell]
   rate = ((Kf * PDE_cAMP_cell) - (Kr * PDE))
   with Kf = 5 s-1, Kr = 0 s-1
   in cell
4. r2: PKA [cell] + cAMP_cell [cell] <=> PKA_cAMP1 [cell]
   rate = (((Kf * PKA) * cAMP_cell) - (Kr * PKA_cAMP1))
   with Kf = 1 s-1.uM-1, Kr = 9.14 s-1
   in cell
5. r3: PKA_cAMP1 [cell] + cAMP_cell [cell] <=> PKA_cAMP2 [cell]
   rate = (((Kf * PKA_cAMP1) * cAMP_cell) - (Kr * PKA_cAMP2))
   with Kf = 1 s-1.uM-1, Kr = 1.64 s-1
   in cell
6. r4: PKA_cAMP2 [cell] <=> PKA_R_cAMP2 [cell] + PKA_C [cell]
   rate = ((Kf * PKA_cAMP2) - ((Kr * PKA_R_cAMP2) * PKA_C))
   with Kf = 1 s-1, Kr = 0.23 s-1.uM-1
   in cell
7. r5: PKA_C [cell] + PKI [cell] <=> PKA_C_PKI [cell]
   rate = (((Kf * PKA_C) * PKI) - (Kr * PKA_C_PKI))
   with Kf = 1 s-1.uM-1, Kr = 0.0002 s-1
   in cell
8. r6: PKA_C [cell] + AKAR [cell] <=> PKA_C_AKAR [cell]
   rate = (((Kf * PKA_C) * AKAR) - (Kr * PKA_C_AKAR))
   with Kf = 1 s-1.uM-1, Kr = 21 s-1
   in cell
9. r7: PKA_C_AKAR [cell] <=> PKA_C [cell] + AKARp [cell]
   rate = ((Kf * PKA_C_AKAR) - ((Kr * PKA_C) * AKARp))
   with Kf = 54 s-1, Kr = 0 s-1.uM-1
   in cell
10. r8: AKARp [cell] + PP [cell] <=> PP_AKARp [cell]
   rate = (((Kf * AKARp) * PP) - (Kr * PP_AKARp))
   with Kf = 1 s-1.uM-1, Kr = 7 s-1
   in cell
11. r9: PP_AKARp [cell] <=> PP [cell] + AKAR [cell]
   rate = ((Kf * PP_AKARp) - ((Kr * PP) * AKAR))
   with Kf = 8.5 s-1, Kr = 0 s-1.uM-1
   in cell

This is be276 final (Virtual Cell model, repository virtualcell/vcdb).



cloned from 'TA-test model2' owned by user bboras
cloned from 'AKARmyocyte' owned by user jsaucer
Saucerman et. al, Systems Analysis of PKA mediated phosphorylation gradients, submitted 2006

This model contains simulations for single-compartment simulations (all except those in Figure 3, which is available as AKARmyocyte_bidomain).